SBML model, repository sybila/biodivine-boolean-models: Influenza A Virus Replication Cycle (part 4 of 4)

Publication: PMID 23081726

The replication and life cycle of the influenza virus is governed by an intricate network of intracellular regulatory events during infection, including interactions with an even more complex system of biochemical interactions of the host cell. Computational modeling and systems biology have been successfully employed to further the understanding of various biological systems, however, computational studies of the complexity of intracellular interactions during influenza infection is lacking. In this work, we present the first large-scale dynamical model of the infection and replication cycle of influenza, as well as some of its interactions with the host's signaling machinery. Specifically, we focus on and visualize the dynamics of the internalization and endocytosis of the virus, replication and translation of its genomic components, as well as the assembly of progeny virions. Simulations and analyses of the models dynamics qualitatively reproduced numerous biological phenomena discovered in the laboratory. Finally, comparisons of the dynamics of existing and proposed drugs, our results suggest that a drug targeting PB1:PA would be more efficient than existing Amantadin/Rimantaine or Zanamivir/Oseltamivir.

- cRNA_NP: level 1 if S_68 = 1 and (S_112 = 1 and S_97 = 1 or S_112 = 1 and S_97 = 1 and S_93 = 1) or S_76 = 1 and (S_112 = 1 and S_97 = 1 or S_112 = 1 and S_97 = 1 and S_93 = 1); otherwise 0
   inputs: cRNP_NP (activates), PB2_nuc (activates), PB1_PA_nuc (activates), NP_nuc (activates), temp_vRNP_NP_nuc (activates)
   Incoming vRNP are newly formed vRNPs are able to stabilize cRNA synthesis.
- IVA_HA1_HA2: level 1 if S_42 = 1; otherwise 0
   inputs: Viral_Dose (activates)
   In this version of the influeza A model, proteases listed in the previous page are assumed to be present to successfully cleave HA. Future versions of the model will incorporate host proteases specific to HA cleavage.
- mRNA_NS1_nuc: level 1 if S_103 = 1; otherwise 0
   inputs: temp_vRNP_NS_nuc (activates)
   vRNA transcribes mRNA.
- cRNA_PB1: level 1 if S_7 = 1 and (S_112 = 1 and S_97 = 1 or S_112 = 1 and S_97 = 1 and S_93 = 1) or S_44 = 1 and (S_112 = 1 and S_97 = 1 and S_93 = 1 or S_112 = 1 and S_97 = 1); otherwise 0
   inputs: PB2_nuc (activates), temp_vRNP_PB1_nuc (activates), PB1_PA_nuc (activates), NP_nuc (activates), cRNP_PB1 (activates)
   Incoming vRNP are newly formed vRNPs are able to stabilize cRNA synthesis.
- HA_LipidRafts: level 1 if S_43 = 1 and not (S_18 = 1); otherwise 0
   inputs: HA_cyto (activates), Methyl_Beta_Cyclodextrin (inhibits)
   HA binds to lipid rafts unless MCD is active.
- cRNP_M: level 1 if S_110 = 1 and S_112 = 1 and S_97 = 1 and S_93 = 1; otherwise 0
   inputs: cRNA_M (activates), PB2_nuc (activates), PB1_PA_nuc (activates), NP_nuc (activates)
   cRNP is the ribonucleoprotein encapsulating the complementary viral RNA. The ribonucleoprotein consists of the heterotrimeric polymerase subunit consisting of PB1, PB2, and PA. Stabilization of replication is stabilized by an intermediate cRNP [1]. The negative sense vRNA is copied to positive sense c
- pro_vRNP_NS_M1_nuc: level 1 if S_92 = 1 and S_112 = 1 and S_97 = 1 and S_93 = 1 and not (S_21 = 1); otherwise 0
   inputs: pro_vRNP_NS_M1_cyto (inhibits), vRNA_NS_M1 (activates), PB2_nuc (activates), PB1_PA_nuc (activates), NP_nuc (activates)
   vRNP formation requires all three polymerase subunits and vRNA bound to NP. As more vRNPs enter the cytoplasm, less vRNPs are localized in the nucleus.
- mRNA_HA_cyto: level 1 if S_121 = 1; otherwise 0
   inputs: mRNA_HA_nuc (activates)
   mRNA_HA_nuc activates mRNA_HA_cyto.
- IVA_ME: level 1 if S_130 = 1; otherwise 0
   inputs: IVA_EE (activates)
   Early endosome leads to an intermediate endosomal compartment called maturing endomsome (represented as 'IVA_ME'; this represents the endocytosed influenza virus within the maturing endosome).
- par_vRNP_PB2_cyto: level 1 if S_75 = 1; otherwise 0
   inputs: IVA_LE (activates)
   After entering the late endosome, vRNPs are released into the cytoplasm.
- cRNP_NP: level 1 if S_57 = 1 and S_112 = 1 and S_97 = 1 and S_93 = 1; otherwise 0
   inputs: PB2_nuc (activates), cRNA_NP (activates), PB1_PA_nuc (activates), NP_nuc (activates)
   cRNP formation requires cRNA, NP, PB1, PA, and PB2 [1].
- mRNA_M1_cyto: level 1 if S_17 = 1; otherwise 0
   inputs: mRNA_M1_nuc (activates)
   mRNA_HA_nuc activates mRNA_HA_cyto.
- pro_vRNP_M_M1_cyto: level 1 if S_56 = 1 and S_4 = 1 and S_78 = 1; otherwise 0
   inputs: pro_vRNP_M_M1_nuc (activates), NS2_CellularFactor (activates), NS2_cyto (activates)
   progeny vRNP are exported from the nucleus into the cytoplasm mediated by NS2 and its cognate cellular factor.
- PB2_cyto: level 1 if S_31 = 1; otherwise 0
   inputs: mRNA_PB2_cyto (activates)
   mRNA is translated in the cytoplasm by host ribosomes.
- PI3K: level 1 if S_30 = 1 and not (S_116 = 1) or S_107 = 1 and not (S_116 = 1); otherwise 0
   inputs: RTK (activates), NS1_cyto (activates), Wortmannin (inhibits)
   RTKs are able to activate PI3K signaling which is required for viral entry. Nonstructural Protein 1 (NS1) of influenza is able to bind and activate PI3K signaling. Wortmannin, a potent PI3K inhibitor, is dominant over any positive regulation.
- IVA_SialicAcid_CCV: level 1 if S_11 = 1; otherwise 0
   inputs: IVA_SialicAcid_CCP (activates)
   Influenza viruses bound to sialic acid within clathrin coated vesicles (represented by 'IVA_SialicAcid_CCP') lead to the formation of clathrin coated vesicles. All prerequisite proteins (ie: adaptors) are assumed to be present.
- vRNA_PB1_M1: level 1 if S_49 = 1 and S_26 = 1; otherwise 0
   inputs: vRNA_PB1 (activates), M1_nuc (activates)
   The vRNA:M1 complex requires both M1 and vRNA localized in the nucleus.
- IVA_LE: level 1 if S_66 = 1 and S_115 = 1 and not (S_95 = 1); otherwise 0
   inputs: PKC (activates), M2_inhibitor (inhibits), IVA_ME (activates)
   Maturing endosome ('IVA_ME') leads to late endosome formation ('IVA_LE') both containing the incoming influenza A virus. Late endosome formation requires PKC and thus the "AND" relationship between 'IVA_ME' and 'PKC'. M2 inhibitors ('M2_inhibitor) such as Amantadine/Rimantadine block the ion channel activity of M2 and prevent vRNP entry into the cytoplasm (instead vRNP is bound to M1). This inhibition is not related to endosome formation and thus is independent (as well as dominant) over all positive regulators.
- temp_vRNP_NP_nuc: level 1 if S_85 = 1 or S_106 = 1 and S_112 = 1 and S_97 = 1 and S_93 = 1; otherwise 0
   inputs: vRNA_NP (activates), PB2_nuc (activates), PB1_PA_nuc (activates), NP_nuc (activates), par_vRNP_NP_cyto (activates)
   Incoming vRNPs or newly synthesized vRNPs are able to act as a template for transcription/translation. Newly synthesized vRNPs require NP, PB1, PA, PB2, and RNA.
- mRNA_NP_nuc: level 1 if S_76 = 1; otherwise 0
   inputs: temp_vRNP_NP_nuc (activates)
   vRNA transcribes mRNA.
- NS2_cyto: level 1 if S_87 = 1; otherwise 0
   inputs: mRNA_NS2_cyto (activates)
   A functional domain of NS2 with nuclear export signal characteristics was mapped. This domain gives rise to a model by which NS2 acts as a protein adaptor molecule bridging vRNP with the nuclear pore complex and subsequent nuclear export (O’Neill, Talon, & Palese, 1998).
- pro_vRNP_PB2_M1_cyto: level 1 if S_28 = 1 and S_4 = 1 and S_78 = 1; otherwise 0
   inputs: NS2_CellularFactor (activates), pro_vRNP_PB2_M1_nuc (activates), NS2_cyto (activates)
   progeny vRNP are exported from the nucleus into the cytoplasm mediated by NS2 and its cognate cellular factor.
- Progeny_Virion: level 1 if S_20 = 1 and S_33 = 1 and S_6 = 1 and S_21 = 1 and S_79 = 1 and S_8 = 1 and S_127 = 1 and S_61 = 1 and S_70 = 1 and S_114 = 1 and S_2 = 1; otherwise 0
   inputs: pro_vRNP_HA_M1_cyto (activates), pro_vRNP_PB1_M1_cyto (activates), NA_LipidRafts (activates), pro_vRNP_NS_M1_cyto (activates), pro_vRNP_PB2_M1_cyto (activates), pro_vRNP_NA_M1_cyto (activates), pro_vRNP_NP_M1_cyto (activates), HA_LipidRafts (activates), pro_vRNP_M_M1_cyto (activates), M2_cyto (activates), pro_vRNP_PA_M1_cyto (activates)
   Of the 11 proteins encoded by influenza’s 8 gene segments, 8 are assembled into progeny virions (Lamb & Krug, 2001). The viral envelope is made up of HA, NA, and the M2 ion channel protein. Within the envelope M1 provides the frame of the virus and connects
- cRNA_HA: level 1 if S_38 = 1 and (S_112 = 1 and S_97 = 1 and S_93 = 1 or S_112 = 1 and S_97 = 1) or S_108 = 1 and (S_112 = 1 and S_97 = 1 or S_112 = 1 and S_97 = 1 and S_93 = 1); otherwise 0
   inputs: temp_vRNP_HA_nuc (activates), PB2_nuc (activates), PB1_PA_nuc (activates), NP_nuc (activates), cRNP_HA (activates)
   Incoming vRNP are newly formed vRNPs are able to stabilize cRNA synthesis.
- IVA_SialicAcid: level 1 if S_58 = 1 and S_23 = 1; otherwise 0
   inputs: HA_SialicAcid_Affinity (activates), IVA_HA1_HA2 (activates)
   'IVA_SialicAcid' represents intact influenza A virus particles (with cleaved HA) bound to Sialic Acid. Sucesfully receptor binding requires binding affinity ('HA_SialicAcid_Affinity') between cleaved HA ('IVA_HA1_HA2') [2]. Thus these Upstream Regulators are in an "AND" relationship.
- temp_vRNP_NA_nuc: level 1 if S_15 = 1 or S_54 = 1 and S_112 = 1 and S_97 = 1 and S_93 = 1; otherwise 0
   inputs: par_vRNP_NA_cyto (activates), PB2_nuc (activates), vRNA_NA (activates), PB1_PA_nuc (activates), NP_nuc (activates)
   Incoming vRNPs or newly synthesized vRNPs are able to act as a template for transcription/translation. Newly synthesized vRNPs require NP, PB1, PA, PB2, and RNA.
- pro_vRNP_PB1_M1_nuc: level 1 if S_74 = 1 and S_112 = 1 and S_97 = 1 and S_93 = 1 and not (S_6 = 1); otherwise 0
   inputs: pro_vRNP_PB1_M1_cyto (inhibits), vRNA_PB1_M1 (activates), PB2_nuc (activates), PB1_PA_nuc (activates), NP_nuc (activates)
   vRNP formation requires all three polymerase subunits and vRNA bound to NP. As more vRNPs enter the cytoplasm, less vRNPs are localized in the nucleus.
- par_vRNP_NP_cyto: level 1 if S_75 = 1; otherwise 0
   inputs: IVA_LE (activates)
   After entering the late endosome, vRNPs are released into the cytoplasm.
- mRNA_M2_nuc: level 1 if S_100 = 1; otherwise 0
   inputs: temp_vRNP_M_nuc (activates)
   vRNA transcribes mRNA.
- mRNA_NS2_cyto: level 1 if S_104 = 1; otherwise 0
   inputs: mRNA_NS2_nuc (activates)
   mRNA_HA_nuc activates mRNA_HA_cyto.
- mRNA_PA_nuc: level 1 if S_19 = 1; otherwise 0
   inputs: temp_vRNP_PA_nuc (activates)
   vRNA transcribes mRNA.
- vRNA_PA: level 1 if S_39 = 1; otherwise 0
   inputs: cRNA_PA (activates)
   cRNA leads to vRNA replication [1],
- cRNP_NS: level 1 if S_91 = 1 and S_112 = 1 and S_97 = 1 and S_93 = 1; otherwise 0
   inputs: PB2_nuc (activates), PB1_PA_nuc (activates), NP_nuc (activates), cRNA_NS (activates)
   cRNP formation requires cRNA, NP, PB1, PA, and PB2 [1].
- cRNA_NS: level 1 if S_90 = 1 and (S_112 = 1 and S_97 = 1 or S_112 = 1 and S_97 = 1 and S_93 = 1) or S_103 = 1 and (S_112 = 1 and S_97 = 1 and S_93 = 1 or S_112 = 1 and S_97 = 1); otherwise 0
   inputs: temp_vRNP_NS_nuc (activates), cRNP_NS (activates), PB2_nuc (activates), PB1_PA_nuc (activates), NP_nuc (activates)
   Incoming vRNP are newly formed vRNPs are able to stabilize cRNA synthesis.
- vRNA_NS_M1: level 1 if S_46 = 1 and S_26 = 1; otherwise 0
   inputs: vRNA_NS (activates), M1_nuc (activates)
   The vRNA:M1 complex requires both M1 and vRNA localized in the nucleus.
- NP_nuc: level 1 if S_96 = 1; otherwise 0
   inputs: NP_cyto (activates)
   NP from cytoplasm enter the nucleus.
- vRNA_M: level 1 if S_110 = 1; otherwise 0
   inputs: cRNA_M (activates)
   cRNA leads to vRNA replication [1],
- NP_cyto: level 1 if S_55 = 1; otherwise 0
   inputs: mRNA_NP_cyto (activates)
   mRNA is translated in the cytoplasm by host ribosomes.
- PB1_PA_nuc: level 1 if S_5 = 1; otherwise 0
   inputs: PB1_PA_cyto (activates)
   PB1:PA complex enters the nucleus [1],
- pro_vRNP_NA_M1_nuc: level 1 if S_131 = 1 and S_112 = 1 and S_97 = 1 and S_93 = 1 and not (S_8 = 1); otherwise 0
   inputs: pro_vRNP_NA_M1_cyto (inhibits), PB2_nuc (activates), PB1_PA_nuc (activates), vRNA_NA_M1 (activates), NP_nuc (activates)
   vRNP formation requires all three polymerase subunits and vRNA bound to NP. As more vRNPs enter the cytoplasm, less vRNPs are localized in the nucleus.
- mRNA_NS1_cyto: level 1 if S_59 = 1; otherwise 0
   inputs: mRNA_NS1_nuc (activates)
   mRNA_HA_nuc activates mRNA_HA_cyto.
- temp_vRNP_M_nuc: level 1 if S_128 = 1 or S_94 = 1 and S_112 = 1 and S_97 = 1 and S_93 = 1; otherwise 0
   inputs: par_vRNP_M_cyto (activates), PB2_nuc (activates), PB1_PA_nuc (activates), vRNA_M (activates), NP_nuc (activates)
   Incoming vRNPs or newly synthesized vRNPs are able to act as a template for transcription/translation. Newly synthesized vRNPs require NP, PB1, PA, PB2, and RNA.
- temp_vRNP_PB2_nuc: level 1 if S_67 = 1 or S_122 = 1 and (S_112 = 1 or S_97 = 1 or S_93 = 1); otherwise 0
   inputs: par_vRNP_PB2_cyto (activates), vRNA_PB2 (activates), PB2_nuc (activates), PB1_PA_nuc (activates), NP_nuc (activates)
   Incoming vRNPs or newly synthesized vRNPs are able to act as a template for transcription/translation. Newly synthesized vRNPs require NP, PB1, PA, PB2, and RNA.
- temp_vRNP_NS_nuc: level 1 if S_46 = 1 and S_112 = 1 and S_97 = 1 and S_93 = 1 or S_105 = 1; otherwise 0
   inputs: vRNA_NS (activates), PB2_nuc (activates), par_vRNP_NS_cyto (activates), PB1_PA_nuc (activates), NP_nuc (activates)
   Incoming vRNPs or newly synthesized vRNPs are able to act as a template for transcription/translation. Newly synthesized vRNPs require NP, PB1, PA, PB2, and RNA.
- mRNA_NS2_nuc: level 1 if S_103 = 1; otherwise 0
   inputs: temp_vRNP_NS_nuc (activates)
   vRNA transcribes mRNA.
- par_vRNP_NS_cyto: level 1 if S_75 = 1; otherwise 0
   inputs: IVA_LE (activates)
   After entering the late endosome, vRNPs are released into the cytoplasm.
- vRNA_NP: level 1 if S_57 = 1; otherwise 0
   inputs: cRNA_NP (activates)
   Influenza is a negative sense RNA virus and thus requires an intermediate positive sense complementary RNA strand (cRNA) before replicating its genome [1],
- RTK: level 1 if S_82 = 1 and not (S_101 = 1 or S_18 = 1); otherwise 0
   inputs: RTK_Inhibitor (inhibits), IVA_SialicAcid (activates), Methyl_Beta_Cyclodextrin (inhibits)
   Multivalent binding of influenza A to Sialic Acid ('IVA_SialicAcid') is sufficient for receptor tyrosine kinase (RTK) activation. Disruption of lipid raft domains, the signaling platform for RTK activation, by Methyl Beta Cyclodextrin or direct inhibition of RTK by RTK inhibitors such as genistein causes significantly reduced virus uptake. Negative regulators of RTK (the inhibitors) are dominant over positive regulators (Influenza binding sialic acid) because treatment of cells with inhibitors before infection caused reduced RTK activation.
- temp_vRNP_HA_nuc: level 1 if S_125 = 1 or S_36 = 1 and S_112 = 1 and S_97 = 1 and S_93 = 1; otherwise 0
   inputs: vRNA_HA (activates), PB2_nuc (activates), PB1_PA_nuc (activates), NP_nuc (activates), par_vRNP_HA_cyto (activates)
   Incoming vRNPs or newly synthesized vRNPs are able to act as a template for transcription/translation. Newly synthesized vRNPs require NP, PB1, PA, PB2, and RNA.
- NA_cyto: level 1 if S_35 = 1; otherwise 0
   inputs: mRNA_NA_cyto (activates)
   mRNA is translated in the cytoplasm by host ribosomes.
- cRNA_M: level 1 if S_62 = 1 and (S_112 = 1 and S_97 = 1 or S_112 = 1 and S_97 = 1 and S_93 = 1) or S_100 = 1 and (S_112 = 1 and S_97 = 1 and S_93 = 1 or S_112 = 1 and S_97 = 1); otherwise 0
   inputs: PB2_nuc (activates), PB1_PA_nuc (activates), NP_nuc (activates), cRNP_M (activates), temp_vRNP_M_nuc (activates)
   Incoming vRNP are newly formed vRNPs are able to stabilize cRNA synthesis.
- pro_vRNP_HA_M1_nuc: level 1 if S_24 = 1 and S_112 = 1 and S_97 = 1 and S_93 = 1 and not (S_33 = 1); otherwise 0
   inputs: vRNA_HA_M1 (activates), pro_vRNP_HA_M1_cyto (inhibits), PB2_nuc (activates), PB1_PA_nuc (activates), NP_nuc (activates)
   vRNP formation requires all three polymerase subunits and vRNA bound to NP. As more vRNPs enter the cytoplasm, less vRNPs are localized in the nucleus.
- PB2_nuc: level 1 if S_71 = 1; otherwise 0
   inputs: PB2_cyto (activates)
   PB2 is imported into the nucleus.
- vRNA_PB2_M1: level 1 if S_122 = 1 and S_26 = 1; otherwise 0
   inputs: M1_nuc (activates), vRNA_PB2 (activates)
   The vRNA:M1 complex requires both M1 and vRNA localized in the nucleus.
- M2_cyto: level 1 if S_14 = 1; otherwise 0
   inputs: mRNA_M2_cyto (activates)
   Deletion of M2 or mutation of M2 cytoplasmic tail inhibits virus budding (Iwatsuki-Horimoto et al., 2006). This may be due to the fact that M2 stabilizes M1 shell structure via direct cytoplasmic domain interactions. On the other hand, M2 has been copurified with NP indicating M2-NP association which would lead to M2-vRNP association (Bron, Kendal, Klenk, & Wilschut, 1993)
- PKC: level 1 if S_61 = 1 and not (S_37 = 1) or S_72 = 1 and not (S_37 = 1); otherwise 0
   inputs: Bisindolylmaleimide_I (inhibits), HA_LipidRafts (activates), PI3K (activates)
   PKC can be activated by PI3K or HA_LipidRafts. Bisindolylmaleimide I is a potent inhibitor of PKC.
- M1_M1: level 1 if S_34 = 1 and not (S_51 = 1 or S_24 = 1 or S_1 = 1 or S_92 = 1 or S_113 = 1 or S_74 = 1 or S_119 = 1 or S_131 = 1); otherwise 0
   inputs: vRNA_HA_M1 (inhibits), vRNA_M_M1 (inhibits), vRNA_PB1_M1 (inhibits), vRNA_PA_M1 (inhibits), vRNA_PB2_M1 (inhibits), vRNA_NS_M1 (inhibits), M1_cyto (activates), vRNA_NA_M1 (inhibits), vRNA_NP_M1 (inhibits)
   M1 forms dimers if vRNA concentrations are not high enough for vRNA:M1 complexes.
- PIP2: level 1 if S_72 = 1; otherwise 0
   inputs: PI3K (activates)
- vRNA_M_M1: level 1 if S_94 = 1 and S_26 = 1; otherwise 0
   inputs: M1_nuc (activates), vRNA_M (activates)
   The vRNA:M1 complex requires both M1 and vRNA localized in the nucleus.
- PB1_cyto: level 1 if S_22 = 1 and not (S_9 = 1); otherwise 0
   inputs: mRNA_PB1_cyto (activates), PB1_Inhibitor (inhibits)
   mRNA is translated in the cytoplasm by host ribosomes.
- mRNA_HA_nuc: level 1 if S_108 = 1; otherwise 0
   inputs: temp_vRNP_HA_nuc (activates)
   vRNA transcribes mRNA.
- vRNA_PB2: level 1 if S_47 = 1; otherwise 0
   inputs: cRNA_PB2 (activates)
   cRNA leads to vRNA replication [1],
- mRNA_PB1_nuc: level 1 if S_44 = 1; otherwise 0
   inputs: temp_vRNP_PB1_nuc (activates)
   vRNA transcribes mRNA.
- ERK: level 1 if S_25 = 1; otherwise 0
   inputs: MEK (activates)
   MEK phosphorylates and activated ERK.
- par_vRNP_HA_cyto: level 1 if S_75 = 1; otherwise 0
   inputs: IVA_LE (activates)
   After entering the late endosome, vRNPs are released into the cytoplasm.
- pro_vRNP_NP_M1_cyto: level 1 if S_52 = 1 and S_4 = 1 and S_78 = 1; otherwise 0
   inputs: NS2_CellularFactor (activates), pro_vRNP_NP_M1_nuc (activates), NS2_cyto (activates)
   progeny vRNP are exported from the nucleus into the cytoplasm mediated by NS2 and its cognate cellular factor.
- par_vRNP_M_cyto: level 1 if S_75 = 1; otherwise 0
   inputs: IVA_LE (activates)
   After entering the late endosome, vRNPs are released into the cytoplasm.
- mRNA_NA_nuc: level 1 if S_83 = 1; otherwise 0
   inputs: temp_vRNP_NA_nuc (activates)
   vRNA transcribes mRNA.
- IVA_EE: level 1 if S_73 = 1 and S_48 = 1; otherwise 0
   inputs: PIP3 (activates), IVA_SialicAcid_CCV (activates)
   For influenza to enter the early endosome, PIP3 and entry (and formation of vesicle formation) via clathrin is required. This is an "AND" relationship between 'IVA_SialicAcid_CCV' and 'PIP3'.
- vRNA_NA_M1: level 1 if S_54 = 1 and S_26 = 1; otherwise 0
   inputs: M1_nuc (activates), vRNA_NA (activates)
   The vRNA:M1 complex requires both M1 and vRNA localized in the nucleus.